Organism: Desulforapulum autotrophicum (strain ATCC 43914 / DSM 3382 / VKM B-1955 / HRM2) (Desulfobacterium autotrophicum)

Sub-pathway: UMP from uracil
Step 1 of 1: Uracil phosphoribosyltransferase, gene upp (HRM2_05330), UniProt C0QHT9, EC 2.4.2.9
  UMP + diphosphate = 5-phospho-alpha-D-ribose 1-diphosphate + uracil [RHEA:13017]
  Cofactors: Mg(2+)
  Regulation: Allosterically activated by GTP.
  Function: Catalyzes the conversion of uracil and 5-phospho-alpha-D-ribose 1-diphosphate (PRPP) to UMP and diphosphate.
  Evidence for the pathway: by sequence model

Pathway: UMP biosynthesis via salvage pathway (pyrimidine metabolism) in Desulforapulum autotrophicum (strain ATCC 43914 / DSM 3382 / VKM B-1955 / HRM2) (Desulfobacterium autotrophicum).
